Antithrombins
organism not stated, Comparative Toxicogenomics Database, MeSH D000991

Antithrombins results in decreased activity of protein:
- F2 (PMID 8322273)
